Organism: Micrococcus luteus (strain ATCC 4698 / DSM 20030 / JCM 1464 / CCM 169 / CCUG 5858 / IAM 1056 / NBRC 3333 / NCIMB 9278 / NCTC 2665 / VKM Ac-2230) (Micrococcus lysodeikticus)

Sub-pathway: AMP from ADP
Step 1 of 1: Adenylate kinase, gene adk (Mlut_16960), UniProt C5CC42, EC 2.7.4.3
  AMP + ATP = 2 ADP [RHEA:12973]
  Location: Cytoplasm
  Evidence for the pathway: by sequence model

Pathway: AMP biosynthesis via salvage pathway (purine metabolism) in Micrococcus luteus (strain ATCC 4698 / DSM 20030 / JCM 1464 / CCM 169 / CCUG 5858 / IAM 1056 / NBRC 3333 / NCIMB 9278 / NCTC 2665 / VKM Ac-2230) (Micrococcus lysodeikticus).
